Candidate Homo sapiens genes, from OCR of the figure and alias matching: MTG1, KRAS, HRAS, NRAS, PIK3CA, PIK3CB, PIK3CD, PIK3CG, PIK3R3, PIK3R4, PIK3R5, PIK3R6, PIK3R1, PIK3R2, AKT1, AKT2, AKT3, RAF1, RNASE3, MAP3K1, PDK1, PDPK1, MAPK1, MAPK3, MAPK11, MAPK12, MAPK13, MAPK14, MAPK8, MAPK9, MAPK10, EPHB2, MAP2K2, MAP2K1, IKBKB, IKBKG, CD40, ARHGEF7, ASCC1, H3P40, RELA, SYT1, GORASP1, WNK1, REL, NFKBIA

Caption: The relationship between Ras, MAPK and PI3K/Akt signaling pathway in CKD
Paper: Bioinformatics analysis and experimental validation of potential targets and pathways in chronic kidney disease associated with renal fibrosis. Cui Huimin, et al. J Transl Med. 2025;23(NA). PMC11967072, F9
Pathway figure: Bioinformatics analysis and experimental validation of potential targets and pathways in chronic kidney disease associated with renal fibrosis
